Primosomal replication protein n (priB, b4201, UniProt P07013)

Organism: Escherichia coli K-12 MG1655
General function: plasmid maintenance
Specific function: Binds single-stranded DNA at the primosome assembly site (PAS). During primosome assembly it facilitates the complex formation between PriA and DnaT.

Gene Ontology:
Function: DNA replication initiation; DNA replication, synthesis of RNA primer; plasmid maintenance; primosome complex; single-stranded DNA binding